a uridine in mRNA (cpd42740) in ModelSEED biochemistry

Formed in:
- NAD + a 5,6-dihydrouridine in mRNA <=> NADH + H+ + a uridine in mRNA (rxn56799)
- NADP + a 5,6-dihydrouridine in mRNA <=> NADPH + H+ + a uridine in mRNA (rxn56800)
Consumed in:
- a uridine in mRNA <=> a pseudouridine in mRNA (rxn54135)
- S-Adenosyl-L-methionine + a uridine in mRNA <=> S-Adenosyl-homocysteine + H+ + a 5-methyluridine in mRNA (rxn56802)